A KEGG ortholog group

Diseases:
Premature ovarian failure (H00627)

Functional classification:
KEGG Orthology (KO) > Brite Hierarchies > Protein families: genetic information processing > Chromosome and associated proteins
Enzymes > 5. Isomerases > 5.6  Isomerases altering macromolecular conformation > 5.6.2  Enzymes altering nucleic acid conformation > 5.6.2.4  DNA 3'-5' helicase
Chromosome and associated proteins > Eukaryotic type > Meiosis-specific proteins > Others

The ortholog described above: ATP-dependent DNA helicase HFM1/MER3
KEGG ortholog K15271
Symbol: HFM1, MER3
EC: 5.6.2.4

Genes in model organisms:
Homo sapiens (human): HFM1
Mus musculus (house mouse): Hfm1
Saccharomyces cerevisiae (budding yeast): HFM1
Arabidopsis thaliana (thale cress): RCK
Rattus norvegicus (rat): Hfm1
Danio rerio (zebrafish): hfm1
Oryza sativa japonica (Japanese rice): MER3

Cross-references:
COG: COG1204

References:
Tanaka K et al. HFM1, the human homologue of yeast Mer3, encodes a putative DNA helicase expressed specifically in germ-line cells. DNA Seq 17:242-6 (2006) doi:10.1080/10425170600805433
Nakagawa T et al. The MER3 helicase involved in meiotic crossing over is stimulated by single-stranded DNA-binding proteins and unwinds DNA in the 3' to 5' direction. J Biol Chem 276:31487-93 (2001) doi:10.1074/jbc.M104003200
